Pyy (MGI:MGI:99924)
Organism: Mus musculus
Type: Gene Ontology causal activity model

Annotated activities:
- Pyy acts causally upstream of or within eating behavior [PMID 15374756]
- Pyy has neuropeptide hormone activity; occurs in brain [PMID 15374756]
Other statements:
- Pyy (located in extracellular region) [PMID 17693256]